A KEGG ortholog group

## Pathways
  Oxidative phosphorylation (map00190)
  Metabolic pathways (map01100)
  Thermogenesis (map04714)
  Retrograde endocannabinoid signaling (map04723)
  Non-alcoholic fatty liver disease (map04932)
  Alzheimer disease (map05010)
  Parkinson disease (map05012)
  Amyotrophic lateral sclerosis (map05014)
  Huntington disease (map05016)
  Prion disease (map05020)
  Pathways of neurodegeneration - multiple diseases (map05022)
  Chemical carcinogenesis - reactive oxygen species (map05208)
  Diabetic cardiomyopathy (map05415)

## Modules
  NADH dehydrogenase (ubiquinone) 1 alpha subcomplex (M00146)

## Diseases
  Mitochondrial complex I deficiency (H00473)

Name of this ortholog: NADH dehydrogenase (ubiquinone) 1 alpha subcomplex subunit 1
KEGG ortholog K03945
Symbol: NDUFA1

## Genes in model organisms
  Homo sapiens (human): NDUFA1
  Mus musculus (house mouse): Ndufa1
  Drosophila melanogaster (fruit fly): ND-MWFE
  Caenorhabditis elegans (nematode): ndua-1
  Arabidopsis thaliana (thale cress): AT3G08610
  Rattus norvegicus (rat): Ndufa1
  Danio rerio (zebrafish): ndufa1
  Oryza sativa japonica (Japanese rice): 4339127

## Cross-references
  TC: 3.D.1.6

## References
  Zhuchenko O et al. Isolation, mapping, and genomic structure of an X-linked gene for a subunit of human mitochondrial complex I. Genomics 37:281-8 (1996) PMID:8938439
